EC 4.2.1.2: fumarate hydratase (BRENDA) (part 2 of 5)
Reaction: (S)-malate = fumarate + H2O
Application in Homo sapiens: medicine (fumarate immunohistochemistry may serve as a useful low-cost screening method to identify hereditary leiomyomatosis and renal cancer) [Lehtonen 2007]; analysis (fumarate hydratase activity can be useful in the diagnosis of hereditary leiomyomatosis and renal cell cancer in cases with atypical presentation and undetectable fumarate hydratase mutations. Furthermore, fumarate hydratase activity testing is of value in laboratory investigations to elucidate the mechanism of hereditary leiomyomatosis and renal cell cancer) [Pithukpakorn 2006]; medicine (fumarate hydratase activity can be useful in the diagnosis of hereditary leiomyomatosis and renal cell cancer in cases with atypical presentation and undetectable fumarate hydratase mutations. Furthermore, fumarate hydratase activity testing is of value in laboratory investigations to elucidate the mechanism of hereditary leiomyomatosis and renal cell cancer) [Pithukpakorn 2006]; medicine (whole-gene fumarate hydratase deletions are not a frequent cause of hereditary leiomyomatosis and renal cell cancer syndrome) [Ahvenainen 2008]
Names used in Homo sapiens: fumarase [Raimundo 2008, Bayley 2008, Ahvenainen 2008, Lorenzato 2008, Badeloe 2008]; fumarate hydratase [Yogev 2010, Adam 2013]
Organism in Homo sapiens: homozygous carriers of the mutation Q376P suffer from severe encephalopthy and die at a young age [Remes 2004]

Protein in Sus scrofa: several isoenzymes [Hill 1971]; studied in [Alberty 1961, Sacchettini 1986, Hirota 1985, O'Hare 1985, Beeckmans 1977, O'Hare 1984, Yamato 1979, Kanarek 1964a, Kanarek 1964b, Shyadehi 2002, Barteri 2007, Vrsalovic Presecki 2009, Mescam 2011]
Reaction and mechanism in Sus scrofa: (S)-malate = fumarate + H2O (mechanism) [Hill 1971, Alberty 1961]; (S)-malate = fumarate + H2O (the enzyme follows a fully reversible 11-tate multistep catalytic mechanism, detailed overview) [Mescam 2011]
Natural substrates and products in Sus scrofa: enzyme of the tricarboxylic acid cycle [Alberty 1961]; (S)-malate <=> fumarate + H2O [Mescam 2011]
Substrates and products in Sus scrofa: (S)-malate <=> fumarate + H2O [Hill 1971, Alberty 1961]; acetylene dicarboxylate + H2O -> oxaloacetate [Hill 1971]; alpha-fluorofumarate + H2O -> oxaloacetate + ? [Hill 1971]; bromofumarate + H2O -> ? [Hill 1971]; chlorofumarate + H2O -> ? [Hill 1971]; fluorofumarate + H2O -> ? [Hill 1971]; fumarate + H2O <=> L-malate [Hill 1971, Alberty 1961]; iodofumarate + H2O -> ? [Hill 1971]; L-tartrate -> oxaloacetate + H2O [Hill 1971]; L-threo-chloro-L-malate -> chlorofumarate + H2O [Hill 1971]; L-threo-hydroxyaspartate -> ? [Hill 1971]; mesaconate + H2O -> ? [Hill 1971]; (S)-malate -> fumarate + H2O [Hirota 1985, Beeckmans 1977]; fumarate + H2O -> L-malate [Vrsalovic Presecki 2009]
Activators (+) in Sus scrofa: arsenate (activates) [Hill 1971]; Borate (activates) [Hill 1971]; citrate (activates) [Hill 1971]; phosphate (increases activity at less than 5 mM, competitive inhibition at higher concentrations) [Hill 1971]; selenate (activates) [Hill 1971]; SO42- (activates) [Hill 1971]
Inhibitors (-) in Sus scrofa: 4-bromocrotonate [Hill 1971]; ATP [Hill 1971]; bromofumarate [Hill 1971]; chlorofumarate [Hill 1971]; citrate [Hill 1971]; CTP [Hill 1971]; dimethylfumarate [Hill 1971]; GTP [Hill 1971]; iodoacetamide [Hill 1971]; iodoacetate [Hill 1971, Beeckmans 1977]; iodofumarate [Hill 1971]; isocitrate (L-isocitrate) [Hill 1971]; L-Tartrate [Hill 1971]; L-threo-hydroxyaspartate [Hill 1971]; mesaconate [Hill 1971]; substrate inhibition between 0.1 M and 1.0 M [Hill 1971]; NEM [Hill 1971]; phosphate (increases activity at less than 5 mM, competitive inhibition at higher concentrations) [Hill 1971]; trans-aconitate [Hill 1971]; UTP [Hill 1971]; meso-tartrate [Alberty 1961]; sulfhydryl reagents (no inhibition) [Alberty 1961]; citrylpolymethylenediamine [Hirota 1985]; pyromellitic acid [Beeckmans 1977]; Cyanate (2 mM ibuprofen and its major metabolites protect by up to 26%. Ibuprofen and the metabolites do not bind to fumarase) [Shyadehi 2002]; D-fructose (2 mM ibuprofen and its major metabolites protect by up to 26%. Ibuprofen and the metabolites do not bind to fumarase) [Shyadehi 2002]; Prednisolone (2 mM ibuprofen and its major metabolites have no effect on prednisolone-induced inactivation) [Shyadehi 2002]; H2O2 (causes fibril aggregation and catalytic inactivation of fumarase) [Barteri 2007]; hydroxyl radical (causes fibril aggregation and catalytic inactivation of fumarase) [Barteri 2007]
KM in Sus scrofa: 0.005 mM for fumarate [Hill 1971]; 0.02-0.14 mM for L-threo-chloromalate [Hill 1971]; 0.025 mM for L-malate [Hill 1971]; 0.027 mM for fluorofumarate [Hill 1971]; 0.11 mM for chlorofumarate [Hill 1971]; 0.11 mM for bromofumarate [Hill 1971]; 0.12 mM for iodofumarate [Hill 1971]; 0.145 mM for acetylene dicarboxylate [Hill 1971]; 0.51 mM for mesaconate [Hill 1971]; 1.3 mM for L-Tartrate [Hill 1971]; 7.5-10 mM for L-threo-hydroxyaspartate [Hill 1971]; reaction kinetics and thermodynamics, overview [Mescam 2011]
Specific activity in Sus scrofa: 450 µmol/min/mg [Sacchettini 1986]; 173 µmol/min/mg [O'Hare 1985]
Function in Sus scrofa: physiological function (purified fumarase used as biocatalysts for continuous production of L-malic acid) [Vrsalovic Presecki 2009]
Localisation in Sus scrofa: cytosol (the cytosolic isoenzyme and the mitochondrial isoenzyme are identical over nearly all of their amino acid sequences but differ at their N-termini) [O'Hare 1985, O'Hare 1984]; mitochondrion (the cytosolic isoenzyme and the mitochondrial isoenzyme are identical over nearly all of their amino acid sequences but differ at their N-termini) [O'Hare 1985, O'Hare 1984]
Source tissue in Sus scrofa: heart [Hill 1971, Alberty 1961, Sacchettini 1986, Hirota 1985, O'Hare 1985, Beeckmans 1977, Yamato 1979, Kanarek 1964a, Kanarek 1964b, Shyadehi 2002, Vrsalovic Presecki 2009, Mescam 2011]; liver [O'Hare 1984]; commercial preparation [Mescam 2011]
Subunits in Sus scrofa: tetramer (4 * 48500, equilibrium sedimentation in 6 M guanidine HCl, pH 4.25) [Hill 1971, Kanarek 1964a]; a small but very important conformational change associated with the conversion of dimers to tetramers, finalizing proper orientation of active site residues [Yamato 1979]
Molecular weight in Sus scrofa: 48500 Da (4 * 48500, equilibrium sedimentation in 6 M guanidine HCl, pH 4.25) [Hill 1971, Kanarek 1964a]; 194000 Da (equilibrium sedimentation) [Hill 1971, Kanarek 1964a, Kanarek 1964b]
pH optimum in Sus scrofa: at low concentrations, phosphate, sulfate, borate, selenate, arsenate and citrate activate fumarase and shift somewhat the pH optimum to a more alkaline pH [Hill 1971]
pH stability in Sus scrofa: 5-9 (stable in potassium phosphate buffer, above pH 10: dissociation into an inactive form) [Hill 1971]; 6-10 (dissociation below pH 6 and above pH 10, Tris-acetate buffer) [Hill 1971]
Storage in Sus scrofa: 4°C, crystals in 0.55 saturated ammonium sulfate are stable for several months [Beeckmans 1977]
Purification in Sus scrofa: affinity chromatography with Sepharose derivatives containing citric acid. The purification is dependent on the length of the spacer arm, but not on the isomeric configuration of the immobilized citrate [Hirota 1985]; affinity chromatography using a column with pyromellitic acid as affinity ligand coupled to the classic Sepharose matrix [Beeckmans 1977]
Application in Sus scrofa: medicine (metabolites of ibuprofen may play a role in its anti-cataract effect by protecting lenticular enzymes) [Shyadehi 2002]; industry (use of purified enzyme in L-malic acid production is uneconomical because whole cells are cheaper. Use of one mg of purified fumarase in continuous production of L-malic acids, corresponds to the use of enzyme in 68 g (wet weight) cells of Saccharomyces bayanus or in 120 g (wet weight) cells of baker's yeast) [Vrsalovic Presecki 2009]
Names used in Sus scrofa: fumarase [Vrsalovic Presecki 2009, Mescam 2011]

Protein in Rhizopus arrhizus: FUMR (P55250) (gene fumR) [Song 2011]; FUMR (P55250) [Chen 2016]
Natural substrates and products in Rhizopus arrhizus: (S)-malate <=> fumarate + H2O [Song 2011]
Substrates and products in Rhizopus arrhizus: L-malate -> fumarate + H2O [Chen 2016]
Metals and ions in Rhizopus arrhizus: Ca2+ (has a small stimulatory effect) [Song 2011]; no effects of Zn2+, Fe2+, or EDTA on enzyme activity [Song 2011]
Inhibitors (-) in Rhizopus arrhizus: fumarate (the activity of FUMR catalyzing hydration of fumarate to L-malate is completely inhibited by 2 mM fumaric acid) [Song 2011]; Mg2+ (slight inhibition) [Song 2011]
KM in Rhizopus arrhizus: 0.46 mM for (S)-malate (pH 7.4, 30°C, recombinant enzyme) [Song 2011]; 3.07 mM for fumarate (pH 7.4, 30°C, recombinant enzyme) [Song 2011]; 0.156 mM for L-malate (mutant N161E, pH 7.3, 30°C) [Chen 2016]; 0.216 mM for L-malate (mutant D162W, pH 7.3, 30°C) [Chen 2016]; 0.268 mM for L-malate (mutant P160A, pH 7.3, 30°C) [Chen 2016]; 0.35 mM for L-malate (mutant P160T, pH 7.3, 30°C) [Chen 2016]; 0.559 mM for L-malate (mutant P160H, pH 7.3, 30°C) [Chen 2016]; 0.574 mM for L-malate (wild-type, pH 7.3, 30°C) [Chen 2016]; 0.783 mM for L-malate (mutant H159S, pH 7.3, 30°C) [Chen 2016]; 0.797 mM for L-malate (mutant N161R, pH 7.3, 30°C) [Chen 2016]; 0.835 mM for L-malate (mutant D162M, pH 7.3, 30°C) [Chen 2016]; 0.909 mM for L-malate (mutant N161F, pH 7.3, 30°C) [Chen 2016]; 1.08 mM for L-malate (mutant D162K, pH 7.3, 30°C) [Chen 2016]; 1.267 mM for L-malate (mutant H159V, pH 7.3, 30°C) [Chen 2016]; 1.282 mM for L-malate (mutant H159Y, pH 7.3, 30°C) [Chen 2016]
kcat in Rhizopus arrhizus: 0.007 s-1 for L-malate (mutant N161E, pH 7.3, 30°C) [Chen 2016]; 0.011 s-1 for L-malate (mutant D162W, pH 7.3, 30°C) [Chen 2016]; 0.028 s-1 for L-malate (mutant P160T, pH 7.3, 30°C) [Chen 2016]; 0.029 s-1 for L-malate (mutant N161F, pH 7.3, 30°C) [Chen 2016]; 0.033 s-1 for L-malate (mutant P160H, pH 7.3, 30°C) [Chen 2016]; 0.035 s-1 for L-malate (mutant P160A, pH 7.3, 30°C) [Chen 2016]; 0.04 s-1 for L-malate (mutant H159S, pH 7.3, 30°C) [Chen 2016]; 0.045 s-1 for L-malate (mutant N161R, pH 7.3, 30°C) [Chen 2016]; 0.048 s-1 for L-malate (mutant H159V, pH 7.3, 30°C) [Chen 2016]; 0.055 s-1 for L-malate (mutant D162M, pH 7.3, 30°C) [Chen 2016]; 0.055 s-1 for L-malate (wild-type, pH 7.3, 30°C) [Chen 2016]; 0.065 s-1 for L-malate (mutant D162K, pH 7.3, 30°C) [Chen 2016]; 0.098 s-1 for L-malate (mutant H159Y, pH 7.3, 30°C) [Chen 2016]
kcat/KM in Rhizopus arrhizus: 0.0075 mM-1 s-1 for L-malate (mutant H159Y, pH 7.3, 30°C) [Chen 2016]; 0.0317 mM-1 s-1 for L-malate (mutant N161F, pH 7.3, 30°C) [Chen 2016]; 0.0367 mM-1 s-1 for L-malate (mutant H159V, pH 7.3, 30°C) [Chen 2016]; 0.0433 mM-1 s-1 for L-malate (mutant N161E, pH 7.3, 30°C) [Chen 2016]; 0.05 mM-1 s-1 for L-malate (mutant D162W, pH 7.3, 30°C) [Chen 2016]; 0.05 mM-1 s-1 for L-malate (mutant H159S, pH 7.3, 30°C) [Chen 2016]; 0.055 mM-1 s-1 for L-malate (mutant N161R, pH 7.3, 30°C) [Chen 2016]; 0.0583 mM-1 s-1 for L-malate (mutant D162K, pH 7.3, 30°C) [Chen 2016]; 0.0583 mM-1 s-1 for L-malate (mutant P160H, pH 7.3, 30°C) [Chen 2016]; 0.065 mM-1 s-1 for L-malate (mutant D162M, pH 7.3, 30°C) [Chen 2016]; 0.08 mM-1 s-1 for L-malate (mutant P160T, pH 7.3, 30°C) [Chen 2016]; 0.0967 mM-1 s-1 for L-malate (wild-type, pH 7.3, 30°C) [Chen 2016]; 0.1283 mM-1 s-1 for L-malate (mutant P160A, pH 7.3, 30°C) [Chen 2016]
Function in Rhizopus arrhizus: physiological function (fumarase catalyzes the reversible hydration of fumarate to L-malate in Rhizopus oryzae) [Song 2011]
Localisation in Rhizopus arrhizus: mitochondrion [Song 2011]
Variants in Rhizopus arrhizus: D162K (increase in Km, decrease in kcat/Km value) [Chen 2016]; D162M (increase in Km, decrease in kcat/Km value) [Chen 2016]; D162W (decrease in Km and kcat/Km value) [Chen 2016]; H159S (increase in Km, decrease in kcat/Km value) [Chen 2016]; H159V (increase in Km, decrease in kcat/Km value) [Chen 2016]; H159Y (increase in Km, decrease in kcat/Km value) [Chen 2016]; N161E (decrease in Km and kcat/Km value) [Chen 2016]; N161F (increase in Km, decrease in kcat/Km value) [Chen 2016]; N161R (increase in Km, decrease in kcat/Km value) [Chen 2016]; P160A (decrease in Km value, kcat/Km increases by 33.2%) [Chen 2016]; P160H (decrease in Km and kcat/Km value) [Chen 2016]; P160T (decrease in Km and kcat/Km value) [Chen 2016]
pH optimum in Rhizopus arrhizus: 7.2 [Song 2011]
Temperature optimum in Rhizopus arrhizus: 30 °C [Song 2011]
pH stability in Rhizopus arrhizus: 3-9 (purified recombinant enzyme, stable) [Song 2011]
Thermal stability in Rhizopus arrhizus: 45 °C (purified recombinant enzyme, stable below) [Song 2011]
Cloning in Rhizopus arrhizus: gene fumR, overexpression in Escherichia coli strain BL21 (DE3) [Song 2011]; expression in Escherichia coli [Chen 2016]
Application in Rhizopus arrhizus: synthesis (overexpression of mutant P160A in Torulopsis glabrata leads to production 5.2 g/l fumarate. Additional deletion of adenylosuccinate synthase, a component of the purine nucleotide cycle, results in production of 9.2 g/l fumarate) [Chen 2016]
Names used in Rhizopus arrhizus: fumarase [Song 2011]; FUMR [Song 2011, Chen 2016]

Protein in Corynebacterium glutamicum: studied in [Daneel 1996]; fumC (Q8NRN8) (ATCC 14067) [Genda 2006]; fumC (Q8NRN8) [Lin 2018]
Substrates and products in Corynebacterium glutamicum: fumaric acid + H2O -> L-malic acid [Daneel 1996]; (S)-malate <=> fumarate + H2O [Genda 2006]
Metals and ions in Corynebacterium glutamicum: Mg2+ (2 mM, slight stimulation) [Genda 2006]
Inhibitors (-) in Corynebacterium glutamicum: (R)-malate (mixed-type inhibition) [Genda 2006]; ATP (competitive or mixed-type inhibition) [Genda 2006]; D-Tartrate (competitive) [Genda 2006]; meso-tartrate (competitive) [Genda 2006]; no inactivation with L-tartrate, citrate, succinate, glycine, maleate, 1 mM iodoacetate, 1 mM iodoacetamide, 1 mM N-ethylmaleimide or 0.5 mM PCMB [Genda 2006]; pyromellitate (competitive) [Genda 2006]
Ki in Corynebacterium glutamicum: 0.11 mM for meso-tartrate [Genda 2006]; 1.3 mM for pyromellitate [Genda 2006]; 2.5 mM for (R)-malate [Genda 2006]; 16 mM for D-Tartrate [Genda 2006]
KM in Corynebacterium glutamicum: 0.38 mM for fumarate (MES-NaOH buffer, pH 7.0) [Genda 2006]; 0.67 mM for fumarate (MES-NaOH buffer, pH 7.0) [Genda 2006]; 0.81 mM for fumarate (MES-NaOH buffer, pH 6.0) [Genda 2006]; 1.4 mM for (S)-malate (MES-NaOH buffer, pH 6.0) [Genda 2006]; 1.8 mM for (S)-malate (MES-NaOH buffer, pH 7.0) [Genda 2006]; 1.8 mM for (S)-malate (phosphate buffer, pH 6.0) [Genda 2006]; 3.1 mM for fumarate (phosphate buffer, pH 6.0) [Genda 2006]; 3.8 mM for fumarate (phosphate buffer, pH 7.0) [Genda 2006]; 4.2 mM for fumarate (phosphate buffer, pH 6.0) [Genda 2006]; 5 mM for (S)-malate (MES-NaOH buffer, pH 7.0) [Genda 2006]; 6.3 mM for (S)-malate (phosphate buffer, pH 7.0) [Genda 2006]; 13 mM for (S)-malate (phosphate buffer, pH 6.0) [Genda 2006]
kcat in Corynebacterium glutamicum: 34 s-1 for (S)-malate (MES-NaOH buffer, pH 6.0) [Genda 2006]; 48 s-1 for (S)-malate (phosphate buffer, pH 6.0) [Genda 2006]; 110 s-1 for (S)-malate (MES-NaOH buffer, pH 7.0) [Genda 2006]; 200 s-1 for (S)-malate (phosphate buffer, pH 7.0) [Genda 2006]; 290 s-1 for (S)-malate (MES-NaOH buffer, pH 7.0) [Genda 2006]; 310 s-1 for fumarate (MES-NaOH buffer, pH 6.0) [Genda 2006]; 430 s-1 for fumarate (MES-NaOH buffer, pH 7.0) [Genda 2006]; 460 s-1 for (S)-malate (phosphate buffer, pH 6.0) [Genda 2006]; 510 s-1 for fumarate (phosphate buffer, pH 6.0) [Genda 2006]; 650 s-1 for fumarate (MES-NaOH buffer, pH 7.0) [Genda 2006]; 720 s-1 for fumarate (phosphate buffer, pH 6.0) [Genda 2006]; 730 s-1 for fumarate (phosphate buffer, pH 7.0) [Genda 2006]
Specific activity in Corynebacterium glutamicum: 315 µmol/min/mg [Genda 2006]
Variants in Corynebacterium glutamicum: A227V (3.3-fold improvement of half-life at 50°C and a 3.6°C increase in temperature at which the activity of enzyme decreases by 50% in 15 min compared to the wild-type enzyme) [Lin 2018]; A227V/A411V (half-life at 50°C and temperature at which the activity of enzyme decreases by 50% in 15 min increases to more than 768 min and 52.4°C, respectively) [Lin 2018]; A227V/A411V/E175K (half-life at 50°C increases to more than 2700 min and the temperature at which the activity of enzyme decreases by 50% in 15 min is 9.8°C higher than the wild-type enzyme) [Lin 2018]; A411V (half-life at 50°C increases from 1 min for wild-type to 2.2 min, and the temperature at which the activity of enzyme decreases by 50% in 15 min increases from 44.8°C to 47.2°C) [Lin 2018]
Subunits in Corynebacterium glutamicum: tetramer (4 * 50000, SDS-PAGE) [Genda 2006]
Molecular weight in Corynebacterium glutamicum: 50000 Da (4 * 50000, SDS-PAGE) [Genda 2006]; 200000 Da (gel filtration) [Genda 2006]
pH optimum in Corynebacterium glutamicum: 8 [Daneel 1996]; 6.5 (phosphate buffer, substrate: fumarate) [Genda 2006]; 7.5 (Tris-HCl buffer, substrate: fumarate) [Genda 2006]; 8.3 (phosphate buffer, substrate: malate) [Genda 2006]; 8.5 (Tris-HCl buffer, substrate: malate) [Genda 2006]
Temperature optimum in Corynebacterium glutamicum: 25 °C [Daneel 1996]
pH stability in Corynebacterium glutamicum: 7 (stable) [Genda 2006]
Thermal stability in Corynebacterium glutamicum: 21 °C (pH 7.6, stable) [Genda 2006]; 44.8 °C (wild-type, 15 min, 50% residual activity) [Lin 2018]; 47.2 °C (mutant A411V, 15 min, 50% residual activity) [Lin 2018]; 49.4 °C (mutant A227V, 15 min, 50% residual activity) [Lin 2018]; 50 °C (half-life of wild-type 1 min, of mutant A411V 2.2 min, of mutant A227V 4.3 min, of mutant A227V/A411V more than 768 min, of mutant A227V/A411V/E175K more than 2700 min) [Lin 2018]; 52.4 °C (mutant A227V/A411V, 15 min, 50% residual activity) [Lin 2018]; 54.6 °C (mutant A227V/A411V/E175K, 15 min, 50% residual activity) [Lin 2018]
Stability in Corynebacterium glutamicum: enzyme stability is achieved by addition of soy bean protein or bovine serum albumin. [Daneel 1996]; dithiothreitol partially restores from urea and alkaline inactivation [Genda 2006]
Application in Corynebacterium glutamicum: synthesis (use of tryptophan synthase in the generation of L-dihalotryptophans and L-alkynyltryptophans) [Lin 2018]
Names used in Corynebacterium glutamicum: FumC [Lin 2018]

Protein in Arabidopsis thaliana: FUM1 (P93033) [Behal 1997]; FUM1 (P93033), FUM2 (Q9FI53) [Pracharoenwattana 2010, Zubimendi 2018, Eprintsev 2016]; FUM2 (Q9FI53) [Dyson 2016]
Substrates and products in Arabidopsis thaliana: (S)-malate <=> fumarate + H2O [Behal 1997]; (S)-malate -> fumarate + H2O [Pracharoenwattana 2010]; fumarate + H2O <=> L-malate [Zubimendi 2018]; L-malate <=> fumarate + H2O [Zubimendi 2018]; fumarate hydratase activity is favored over the malate dehydratase activity. Presence of oxalacetate, glutamine, and/or asparagine cause the malate dehydratase reaction to become preferred over the fumarate hydratase reaction [Zubimendi 2018]; fumarate hydratase activity is favored over the malate dehydratase activity. Presence of oxaloacetate, glutamine, and/or asparagine cause the malate dehydratase reaction to become preferred over the fumarate hydratase reaction [Zubimendi 2018]
Inhibitors (-) in Arabidopsis thaliana: 2-oxoglutarate [Behal 1997]; ADP [Behal 1997]; AMP [Behal 1997]; citrate [Behal 1997]; pyruvate [Behal 1997]; succinate [Behal 1997]
KM in Arabidopsis thaliana: 0.45 mM for (S)-malate [Behal 1997]; 0.4 mM for fumarate (pH 7.7, 30°C) [Zubimendi 2018]; 0.5 mM for fumarate (pH 7.7, 30°C) [Zubimendi 2018]; 0.5 mM for fumarate (presence of 3 mM oxalacetate, pH 8.0, 30°C) [Zubimendi 2018]; 0.5 mM for L-malate (presence of 3 mM oxalacetate, pH 8.0, 30°C) [Zubimendi 2018]; 0.5 mM for fumarate (presence of 3 mM oxaloacetate, pH 8.0, 30°C) [Zubimendi 2018]; 0.6 mM for L-malate (pH 8.2, 30°C) [Zubimendi 2018]; 0.6 mM for L-malate (presence of 3 mM oxaloacetate, pH 8.0, 30°C) [Zubimendi 2018]; 0.7 mM for fumarate (pH 8.0, 30°C) [Zubimendi 2018]; 1.8 mM for L-malate (pH 8.0, 30°C) [Zubimendi 2018]; 1.9 mM for L-malate (pH 8.2, 30°C) [Zubimendi 2018]
kcat/KM in Arabidopsis thaliana: 8.5 mM-1 s-1 for L-malate (pH 8.0, 30°C) [Zubimendi 2018]; 8.5 mM-1 s-1 for fumarate (presence of 3 mM oxalacetate, pH 8.0, 30°C) [Zubimendi 2018]; 8.7 mM-1 s-1 for L-malate (pH 8.2, 30°C) [Zubimendi 2018]; 9 mM-1 s-1 for L-malate (pH 8.2, 30°C) [Zubimendi 2018]; 9.7 mM-1 s-1 for fumarate (presence of 3 mM oxaloacetate, pH 8.0, 30°C) [Zubimendi 2018]; 30 mM-1 s-1 for fumarate (pH 8.0, 30°C) [Zubimendi 2018]; 36.6 mM-1 s-1 for fumarate (pH 7.7, 30°C) [Zubimendi 2018]; 37 mM-1 s-1 for L-malate (presence of 3 mM oxalacetate, pH 8.0, 30°C) [Zubimendi 2018]; 37.8 mM-1 s-1 for L-malate (presence of 3 mM oxaloacetate, pH 8.0, 30°C) [Zubimendi 2018]; 57.6 mM-1 s-1 for fumarate (pH 7.7, 30°C) [Zubimendi 2018]
Specific activity in Arabidopsis thaliana: 238 µmol/min/mg [Behal 1997]
Function in Arabidopsis thaliana: malfunction (fumarase activity in extracts of leaves of fum2 mutants is reduced by approximately 85% relative to the wild-type. In the fum2-1 mutant, fumarate is present at a 10fold lower level and malate at a 2fold higher level than in the wild-type. Fum2-1 plants accumulate twice as much starch as the wild-type) [Pracharoenwattana 2010]; malfunction (isolation of homozygous fum1 knock-out plants from self-fertilized heterozygotes is failing) [Pracharoenwattana 2010]; physiological function (FUM1 is an essential enzyme, consistent with its role in the tricarboxylic acid cycle) [Pracharoenwattana 2010]; physiological function (FUM2 accounts for much more activity than FUM1 in leaves. FUM2 is not required for seed germination and seedling growth. FUM2 is required for fumarate accumulation from malate in leaves. Accumulation of fumarate catalysed by FUM2 is required for effective assimilation of nitrogen and growth on high nitrogen) [Pracharoenwattana 2010]; physiological function (plants of T-DNA insertion mutants, lacking isoform Fum2, show marked differences in their response to cold. The Fum2 mutant plants accumulate higher concentrations of phosphorylated sugar intermediates and of starch and malate. Transcripts for proteins involved in photosynthesis are markedly down-regulated in the mutant plants but not in wild-type Columbia-0. Mutant plants show a complete loss of the ability to acclimate photosynthesis to low temperature) [Dyson 2016]
Expression in Arabidopsis thaliana: up-regulated (level of FUM2 RNA in rosette leaves is higher in the light than in the dark, but total fumarase activity remains constant throughout the diurnal cycle) [Pracharoenwattana 2010]; the expression of the Fum2 gene is unaffected by phytochrome both in darkness and in light [Eprintsev 2016]; the main regulator of Fum1 gene transcription, is phytochrome A. The active form of phytochrome A suppresses Fum1 expression. The signal transduction mechanism operates via Ca2+ activation of expression of the gene encoding the transcription factor PIF3, which binds to promoters of phytochrome-regulated genes and inhibits Fum1 expression [Eprintsev 2016]
Localisation in Arabidopsis thaliana: mitochondrion [Behal 1997, Pracharoenwattana 2010, Zubimendi 2018, Eprintsev 2016]; cytosol [Pracharoenwattana 2010, Zubimendi 2018, Eprintsev 2016]; chloroplast [Dyson 2016]
Source tissue in Arabidopsis thaliana: plant (etiolated) [Behal 1997]; leaf (high level) [Pracharoenwattana 2010]; seedling (low level) [Pracharoenwattana 2010]
Subunits in Arabidopsis thaliana: tetramer (4 * 58000, SDS-PAGE) [Zubimendi 2018]; tetramer (4 * 54000, SDS-PAGE) [Zubimendi 2018]
Molecular weight in Arabidopsis thaliana: 195000 Da (gel filtration) [Zubimendi 2018]; 216000 Da (gel filtration) [Zubimendi 2018]
pH optimum in Arabidopsis thaliana: 7.7 (fumarate hydratase reaction) [Zubimendi 2018]; 8 [Zubimendi 2018]; 8.2 (malate dehydratase reaction) [Zubimendi 2018]
Cloning in Arabidopsis thaliana: FUM1-green fluorescent protein (GFP) expressed driven by the 35S promoter in Arabidopsis thaliana cell cultures [Pracharoenwattana 2010]; FUM2-red fluorescent protein (RFP) fusions epressed by the 35S promoter, introduced into Arabidopsis thaliana cell cultures [Pracharoenwattana 2010]
Names used in Arabidopsis thaliana: FUM1 [Pracharoenwattana 2010, Zubimendi 2018, Eprintsev 2016]; FUM2 [Pracharoenwattana 2010, Zubimendi 2018, Dyson 2016, Eprintsev 2016]; fumarase [Pracharoenwattana 2010]; At2g47510 [Zubimendi 2018, Eprintsev 2016]; At5g50950 [Zubimendi 2018, Dyson 2016, Eprintsev 2016]

References:
[Hill 1971] Hill, R.L.; Teipel, J.W. Fumarase and crotonase (1971), The Enzymes, 3rd Ed. (Boyer, P. D. , ed. ), 5, 539-571.
[Alberty 1961] Alberty, R.A. Fumarase (1961), The Enzymes, 2nd Ed (Boyer, P. D. , Lardy, H. , Myrbäck, K. , eds. ), 5, 531-544.
[Sacchettini 1986] Sacchettini, J.C.; Meininger, T.; Roderick, S.; Banaszak, L.J. Purification, crystallization, and preliminary X-ray data for porcine fumarase (1986), J. Biol. Chem., 261, 15183-15185.
[Hirota 1985] Hirota, K.; Shimamura, M. Sepharose derivatives containing citric acid as affinity ligand. Purification of fumarase (1985), J. Chromatogr., 319, 173-185.
[O'Hare 1985] O'Hare, M.C.; Doonan, S. Purification and structural comparisons of the cytosolic and mitochondrial isoenzymes of fumarase from pig liver (1985), Biochim. Biophys. Acta, 827, 127-134.
[Beeckmans 1977] Beeckmans, S.; Kanarek, L. A new purification procedure for fumarase based of affinity chromatography. Isolation and characterization of pig-liver fumarase (1977), Eur. J. Biochem., 78, 437-444.
[O'Hare 1984] O'Hare, M.C.; Doonan, S. Cytosolic and mitochondrial fumarases (1984), Biochem. Soc. Trans., 12, 443-444.
[Yamato 1979] Yamato, S.; Murachi, T. Dissociation and association of fumarase subunits with special reference to the formation of a functional tetramer (1979), Eur. J. Biochem., 93, 189-195.
[Kanarek 1964a] Kanarek, L.; Marler, E.; Bradshaw, R.A.; Fellows, R.E.; Hill, R.L. The subunits of fumarase (1964), J. Biol. Chem., 239, 4207-4211.
[Kanarek 1964b] Kanarek, L.; Hill, R.L. The preparation and characterization of fumarase from swine heart muscle (1964), J. Biol. Chem., 239, 4202-4206.
[Behal 1997] Behal, R.H.; Oliver, D.J. Biochemical and molecular characterization of fumarase from plants: purification and characterization of the enzyme--cloning, sequencing, and expression of the gene (1997), Arch. Biochem. Biophys., 348, 65-74.
[Shyadehi 2002] Shyadehi, A.Z.; Harding, J.J. Protective effects of ibuprofen and its major metabolites against in vitro inactivation of catalase and fumarase: relevance to cataract (2002), Biochim. Biophys. Acta, 1587, 31-35.
[Daneel 1996] Daneel, H.J.; Busse, M.; Faurie, R. Pharmaceutical grade L-malic acid from fumaric acid - development of an integrated biotransformation and product purification process (1996), Med. Fac. Landbouww. Univ. Gent, 61/4a, 1333-1340.
[Remes 2004] Remes, A.M.; Filppula, S.A.; Rantala, H.; Leisti, J.; Ruokonen, A.; Sharma, S.; Juffer, A.H.; Hiltunen, J.K. A novel mutation of the fumarase gene in a family with autosomal recessive fumarase deficiency (2004), J. Mol. Med., 82, 550-554.
[Barteri 2007] Barteri, M.; Coluzza, C.; Rotella, S. Fractal aggregation of porcine fumarase induced by free radicals (2007), Biochim. Biophys. Acta, 1774, 192-199.
[Genda 2006] Genda, T.; Watabe, S.; Ozaki, H. Purification and characterization of fumarase from Corynebacterium glutamicum (2006), Biosci. Biotechnol. Biochem., 70, 1102-1109.
[Lehtonen 2007] Lehtonen, H.J.; Blanco, I.; Piulats, J.M.; Herva, R.; Launonen, V.; Aaltonen, L.A. Conventional renal cancer in a patient with fumarate hydratase mutation (2007), Hum. Pathol., 38, 793-796.
[Pithukpakorn 2006] Pithukpakorn, M.; Wei, M.H.; Toure, O.; Steinbach, P.J.; Glenn, G.M.; Zbar, B.; Linehan, W.M.; Toro, J.R. Fumarate hydratase enzyme activity in lymphoblastoid cells and fibroblasts of individuals in families with hereditary leiomyomatosis and renal cell cancer (2006), J. Med. Genet., 43, 755-762.
[Raimundo 2008] Raimundo, N.; Ahtinen, J.; Fumic, K.; Baric, I.; Remes, A.M.; Renkonen, R.; Lapatto, R.; Suomalainen, A. Differential metabolic consequences of fumarate hydratase and respiratory chain defects (2008), Biochim. Biophys. Acta, 1782, 287-294.
[Bayley 2008] Bayley, J.; Launonen, V.; Tomlinson, I.P. The FH mutation database: an online database of fumarate hydratase mutations involved in the MCUL (HLRCC) tumor syndrome and congenital fumarase deficiency (2008), BMC Med. Genet., 9, 20.
[Ahvenainen 2008] Ahvenainen, T.; Lehtonen, H.J.; Lehtonen, R.; Vahteristo, P.; Aittomaeki, K.; Baynam, G.; Dommering, C.; Eng, C.; Gruber, S.B.; Groenberg, H.; Harvima, R.; Herva, R.; Hietala, M.; Kujala, M.; Kaeaeriaeinen, H.; Sunde, L.; Vierimaa, O.; Pollard, P.J.; Tomlinson, I.P.; Bjoerck, E.; Aaltonen, L.A.; Launonen, V. Mutation screening of fumarate hydratase by multiplex ligation-dependent probe amplification: detection of exonic deletion in a patient with leiomyomatosis and renal cell cancer (2008), Cancer genet. Cytogenet., 183, 83-88.
[Lorenzato 2008] Lorenzato, A.; Olivero, M.; Perro, M.; Briere, J.J.; Rustin, P.; Di Renzo, M.F. A cancer-predisposing "hot spot" mutation of the fumarase gene creates a dominant negative protein (2008), Int. J. Cancer, 122, 947-951.
[Badeloe 2008] Badeloe, S.; Bladergroen, R.S.; Jonkman, M.F.; Burrows, N.P.; Steijlen, P.M.; Poblete-Gutierrez, P.; van Steensel, M.A.; van Geel, M.; Frank, J. Hereditary multiple cutaneous leiomyoma resulting from novel mutations in the fumarate hydratase gene (2008), J. Dermatol. Sci., 51, 139-143.
[Vrsalovic Presecki 2009] Vrsalovic Presecki, A.; Zelic, B.; Vasic-Racki, D. Modelling of continuous L-malic acid production by porcine heart fumarase and fumarase in yeast cells (2009), Chem. Biochem. Eng. Q., 23, 519-525.
[Pracharoenwattana 2010] Pracharoenwattana, I.; Zhou, W.; Keech, O.; Francisco, P.B.; Udomchalothorn, T.; Tschoep, H.; Stitt, M.; Gibon, Y.; Smith, S.M. Arabidopsis has a cytosolic fumarase required for the massive allocation of photosynthate into fumaric acid and for rapid plant growth on high nitrogen (2010), Plant J., 62, 785-795.
[Yogev 2010] Yogev, O.; Yogev, O.; Singer, E.; Shaulian, E.; Goldberg, M.; Fox, T.D.; Pines, O. Fumarase: a mitochondrial metabolic enzyme and a cytosolic/nuclear component of the DNA damage response (2010), PLoS Biol., 8, e1000328.
[Song 2011] Song, P.; Li, S.; Ding, Y.; Xu, Q.; Huang, H. Expression and characterization of fumarase (FUMR) from Rhizopus oryzae (2011), Fungal Biol., 115, 49-53.
[Mescam 2011] Mescam, M.; Vinnakota, K.; Beard, D. Identification of the catalytic mechanism and estimation of kinetic parameters for fumarase (2011), J. Biol. Chem., 286, 21100-21109.
[Adam 2013] Adam, J.; Yang, M.; Bauerschmidt, C.; Kitagawa, M.; OFlaherty, L.; Maheswaran, P.; Oezkan, G.; Sahgal, N.; Baban, D.; Kato, K.; Saito, K.; Iino, K.; Igarashi, K.; Stratford, M.; Pugh, C.; Tennant, D.A.; Ludwig, C.; Davies, B.; Ratcliffe, P.J.; El-Bahrawy, M.; Ashrafian, H.; Soga, T.; Pollard, P.J. A role for cytosolic fumarate hydratase in urea cycle metabolism and renal neoplasia (2013), Cell Rep., 3, 1440-1448.
[Lin 2018] Lin, L.; Wang, Y.; Wu, M.; Zhu, L.; Yang, L.; Lin, J. Enhancing the thermostability of fumarase C from Corynebacterium glutamicum via molecular modification (2018), Enzyme Microb. Technol., 115, 45-51 .
[Zubimendi 2018] Zubimendi, J.P.; Martinatto, A.; Valacco, M.P.; Moreno, S.; Andreo, C.S.; Drincovich, M.F.; Tronconi, M.A. The complex allosteric and redox regulation of the fumarate hydratase and malate dehydratase reactions of Arabidopsis thaliana fumarase 1 and 2 gives clues for understanding the massive accumulation of fumarate (2018), FEBS J., 285, 2205-2224 .
[Dyson 2016] Dyson, B.C.; Miller, M.A.; Feil, R.; Rattray, N.; Bowsher, C.G.; Goodacre, R.; Lunn, J.E.; Johnson, G.N. FUM2, a cytosolic fumarase, is essential for acclimation to low temperature in Arabidopsis thaliana (2016), Plant Physiol., 172, 118-127 .
[Eprintsev 2016] Eprintsev, A.T.; Fedorin, D.N.; Sazonova, O.V.; Igamberdiev, A.U. Light inhibition of fumarase in Arabidopsis leaves is phytochrome A-dependent and mediated by calcium (2016), Plant Physiol. Biochem., 102, 161-166 .
[Chen 2016] Chen, X.; Song, W.; Gao, C.; Qin, W.; Luo, Q.; Liu, J.; Liu, L. Fumarate production by Torulopsis glabrata engineering heterologous fumarase expression and improving acid tolerance (2016), PLoS ONE, 11, e0164141 .